MNXR99949: Beta-galactosidase, lysosomal

Reaction: D-Galactose + Keratan sulfate I, degradation product 15 = Keratan sulfate I, degradation product 14 + H2O
Not balanced or not checked.

The same reaction in each source database:
- BiGG GALASE6ly (Beta-galactosidase, lysosomal): D-Galactose + Keratan sulfate I, degradation product 15 = H2O H2O + Keratan sulfate I, degradation product 14
